Organism: Homo sapiens
EC: 2.3.1.199
Location: Multi-pass membrane protein (Potential); Endoplasmic reticulum membrane
General function: Involved in fatty acid biosynthetic process
Specific function: Condensing enzyme that catalyzes the synthesis of polyunsaturated very long chain fatty acid (C20- and C22-PUFA). Acts specifically toward polyunsaturated acyl-CoA with the higher activity toward C20:4(n-6) acyl-CoA.
Domains: ELO (PF01151)

Reactions
A very-long-chain acyl-CoA+Malonyl-CoA = Coenzyme A+a very-long-chain 3-oxoacyl-CoA+CO(2) (experimental data)
Malonyl-CoA+Acyl-CoA = 3-Oxoacyl-CoA+Coenzyme A+Carbon dioxide (experimental data; R09419)

Associated metabolites
Acetoacetyl-CoA; (S)-3-Hydroxyhexadecanoyl-CoA; Malonyl-CoA; Coenzyme A; Carbon dioxide

Pathways
Biosynthesis of unsaturated fatty acids (map01040); Fatty acid elongation (map00062)

Gene Ontology
Biological process: fatty acid elongation, polyunsaturated fatty acid; very long-chain fatty acid biosynthetic process; linoleic acid metabolic process; alpha-linolenic acid metabolic process; triglyceride biosynthetic process; long-chain fatty-acyl-CoA biosynthetic process
Cellular component: integral to membrane; endoplasmic reticulum membrane
Component: cell part; membrane part; integral to membrane; intrinsic to membrane
Molecular function: fatty acid elongase activity

References
PMID 14574404, PMID 14702039, PMID 15489334

Protein: Elongation of very long chain fatty acids protein 2 (gene ELOVL2, UniProt Q9NXB9, HMDBP11437, locus 6p24.2); also called 3-keto acyl-CoA synthase ELOVL2, ELOVL fatty acid elongase 2, Very-long-chain 3-oxoacyl-CoA synthase 2, ELOVL FA elongase 2